hsa-miR-5195-5p
Homo sapiens, miRTarBase

Content: experimentally tested microRNA to target interactions; genes are those of the organism named

Weak evidence from HITS-CLIP, PMID 19536157 (4):
- CREB5 (cAMP responsive element binding protein 5)
- ERCC6L (ERCC excision repair 6 like DNA helicase)
- MYO5A (myosin VA)
- OSTM1 (osteoclastogenesis associated transmembrane protein 1)

Weak evidence from HITS-CLIP, PMID 23313552 (2):
- KRT80 (keratin 80)
- SETD1A (SET domain containing 1A, histone lysine methyltransferase)

Weak evidence from HITS-CLIP, PMID 23824327 (12):
- FOXL1 (forkhead box L1)
- B4GALT5 (beta-1,4-galactosyltransferase 5)
- PPM1A (protein phosphatase, Mg2+/Mn2+ dependent 1A)
- FASLG (Fas ligand)
- HIF1AN (hypoxia inducible factor 1 subunit alpha inhibitor)
- DNAJC19 (DnaJ heat shock protein family (Hsp40) member C19)
- SLC22A17 (solute carrier family 22 member 17)
- ASTN2 (astrotactin 2)
- PARVA (parvin alpha)
- SRSF7 (serine and arginine rich splicing factor 7)
- STC1 (stanniocalcin 1)
- GABARAPL3 (GABA type A receptor associated protein like 3 (pseudogene))

Weak evidence from HITS-CLIP, PMID 24906430 (1):
EVI2A

Weak evidence from PAR-CLIP, HITS-CLIP, PMID 21572407 (1):
DONSON

Weak evidence from PAR-CLIP, PMID 20371350 (2):
ARIH2 SRSF11

Weak evidence from PAR-CLIP, PMID 21572407 (1):
- IGF2BP3 (insulin like growth factor 2 mRNA binding protein 3)

Weak evidence from PAR-CLIP, PMID 22012620 (3):
- PPP1R10 (protein phosphatase 1 regulatory subunit 10)
- KCNJ1 (potassium inwardly rectifying channel subfamily J member 1)
- DBN1 (drebrin 1)

Weak evidence from PAR-CLIP, PMID 22291592 (1):
- UQCR10 (ubiquinol-cytochrome c reductase, complex III subunit X)

Weak evidence from PAR-CLIP, PMID 23446348 (2):
- IGF2BP1 (insulin like growth factor 2 mRNA binding protein 1)
- MIER3 (MIER family member 3)

Weak evidence from PAR-CLIP, PMID 23592263 (5):
ARF3 CERS2 FOXP1 RREB1 UBE2Q1

Weak evidence from PAR-CLIP, PMID 26701625 (4):
- CCT7 (chaperonin containing TCP1 subunit 7)
- MIDN (midnolin)
- SF1 (splicing factor 1)
- SLC7A5 (solute carrier family 7 member 5)

Weak evidence from PAR-CLIP, PMID 27292025 (2):
WDFY1, ZNF18
